MNXR168859: Delta(12) acyl-lipid conjugase (11E,13E-forming)

Reaction: 2 Fe(II)-[cytochrome b5] + a (9Z,12Z)-octadecadienoyl-containing glycerolipid + O2 = 2 Fe(III)-[cytochrome b5] + a (9Z,11E,13E)-octadecatrienoyl-containing glycerolipid + 2 H2O
Not balanced or not checked.
Compounds:
- Fe(II)-[cytochrome b5] (MNXM1090125; rheaG:10438)
- a (9Z,12Z)-octadecadienoyl-containing glycerolipid (MNXM162256; chebi:88351), C18H31O*, charge 0, SMILES [*]C(=O)CCCCCCC/C=C\C/C=C\CCCCC
- O2 (MNXM735438; chebi:15379), O2, charge 0, SMILES O=O
- Fe(III)-[cytochrome b5] (MNXM1090126; rheaG:10439)
- a (9Z,11E,13E)-octadecatrienoyl-containing glycerolipid (MNXM21392; chebi:88254), C18H29O*, charge 0, SMILES [*]C(=O)CCCCCCC/C=C\C=C\C=C\CCCC
- H2O (WATER; mnx:WATER), H2O, charge 0, SMILES [H]O[H]
EC numbers: 1.14.19.33 (Delta(12) acyl-lipid conjugase (11E,13E-forming))

The same reaction in each source database:
- Rhea 46368: a (9Z,12Z)-octadecadienoyl-containing glycerolipid + 2 Fe(II)-[cytochrome b5] + O2 + 2 H(+) = a (9Z,11E,13E)-octadecatrienoyl-containing glycerolipid + 2 Fe(III)-[cytochrome b5] + 2 H2O
